Organism: Homo sapiens
Source: OmniPath curated transcription factor targets

Targets, with the resources that list them (3):
- CD44 (CD44 molecule (IN blood group)): CollecTRI, ExTRI, TRRUST; PMID 11850839, 14604992
- CDKN2A (cyclin dependent kinase inhibitor 2A): CollecTRI, ExTRI, TRRUST; PMID 14604992, 17026941
- ST7 (suppression of tumorigenicity 7): CollecTRI, ExTRI, NTNU.Curated, SIGNOR; PMID 15485929

Transcription factor: SMARCA1 (SNF2 related chromatin remodeling ATPase 1)
